# The P-type ATPase (P-ATPase) Superfamily (TC 3.A.3) (part 4 of 6)

Transporter Classification Database family. Class 3: Primary Active Transporters; subclass 3.A: P-P-bond-hydrolysis-driven transporters. Superfamily: P-type ATPase (P-ATPase) Superfamily. 266 transport systems.

3.A.3.5.27  Putative Copper P-type ATPase (46% identical to 3.A.3.5.10)
Example: Putative Copper P-type ATPase of Candidatus Korarchaeum cryptofilum (B1L487) [Korarchaea]
Substrates: copper(1+)
Protein: B1L487 - Heavy metal translocating P-type ATPase - Candidatus Korarchaeum cryptofilum (strain OPF8) - 8 TMS - Membrane / Multi-pass membrane protein
PMIDs: 18535141
Pfam: PF00122, PF00702, PF04945

3.A.3.5.28  The putative copper ATPase, Ape2
Example: Ape2 of Aeropyrum pernix (Q9YBZ6) [Crenarchaeota]
Substrates: copper(1+)
Protein: Q9YBZ6 - Cation-transporting ATPase - Aeropyrum pernix - 8 TMS - Membrane / Multi-pass membrane protein
PMIDs: 10382966
Pfam: PF00122, PF00403, PF00702

3.A.3.5.29  The copper (Cu2+) transporting ATPase, Ccc2
Example: Ccc2 of Schizosaccharomyces pombe (O59666) [Yeast]
Substrates: copper(2+)
Protein: ccc2 (O59666) - Copper-transporting ATPase ccc2 - Schizosaccharomyces pombe (strain 972 / ATCC 24843) (Fission yeast) - 7 TMS - Golgi apparatus / Multi-pass membrane protein
PMIDs: 11859360, 16823372
Pfam: PF00122, PF00403, PF00702

3.A.3.5.30  Copper (Cu+) exporting P-ATPase, CopA (3-D structure known to 3.2 Å; PDB# 3RFU; Gourdon et al. 2011). The internal surface of the ATPase interacts with the copper chaparone, CopZ (Padilla-Benavides et al. 2012). A sulfur-lined metal transport pathway has been identified (Mattle et al. 2015). Cu+ is bound at a high-affinity transmembrane-binding site in trigonal-planar coordination with the Cys residues of the conserved CPC motif of transmembrane segment 4 (C382 and C384) and the conserved Methionine residue of transmembrane segment 6 (M717 of the MXXXS motif). These residues are also essential for transport (Mattle et al. 2015).
Example: CopA of Legionella pneumophila (Q5X2N1) [Bacteria]
Substrates: copper(1+)
Protein: Q5X2N1 - Putative uncharacterized protein copA1 - Legionella pneumophila (strain Paris) - 8 TMS
Structures: 3rfu, 4bbj
PMIDs: 15467720
Pfam: PF00122, PF00702

3.A.3.5.31  Mycobacterial copper transporter, MctB (Wolschendorf et al., 2011).
Example: MctB of Mycobacterium abscessus (B1MHH7) [Bacteria]
Substrates: copper(1+)
Protein: B1MHH7 - Putative metal transporter ATPase - Mycobacterium abscessus (strain ATCC 19977 / DSM 44196) - 8 TMS
Pfam: PF00122, PF00403, PF00702

3.A.3.5.32  Copper-transporting ATPase RAN1 or HMP7 (EC 3.6.3.4) (Protein HEAVY METAL ATPASE 7) (Protein RESPONSIVE TO ANTAGONIST 1). Receptors involved in ethylene signaling can acquire their copper load by different routes and adopt the metal ion from the plasma membrane either by sequential transfer from soluble chaperones of the ATX1-family via the ER-bound copper-transporting ATPase RAN1 or by direct transfer from the soluble chaperones (Hoppen and Groth 2020). ER-anchored SPL7 (Transcription factor) constitutes a cellular mechanism for the regulation of RAN1 in ethylene signaling and lays the foundation for investigating how Cu homeostatic conditions ethylene sensitivity in the developmental context (Yang et al. 2022).
Example: RAN1 of Arabidopsis thaliana [Plants]
Substrates: copper(1+)
Protein: RAN1 (Q9S7J8) - Copper-transporting ATPase RAN1 - Arabidopsis thaliana (Mouse-ear cress) - 8 TMS - Membrane / Multi-pass membrane protein
Structures: 3DXS
PMIDs: 10319818, 10048488, 11130714
Pfam: PF00122, PF00403, PF00702

3.A.3.5.33  Ca2+ exporting ATPase, CopA. The domain organization and mechanism have been studied (Hatori et al., 2009, Hatori et al., 2008, Hatori et al., 2007). Residues involved in catalysis have been defined (Hatori et al. 2009).
Example: CopA of Thermotoga martima (Q9WYF3) [Bacteria]
Substrates: copper(2+)
Protein: Q9WYF3 - Cation-transporting ATPase, P-type - Thermotoga maritima (strain ATCC 43589 / MSB8 / DSM 3109 / JCM 10099) - 8 TMS

3.A.3.5.34  Cu+ export ATPase, CopA1, required to maintain cytoplasmic copper levels (González-Guerrero et al. 2010; Raimunda et al. 2013).
Example: CopA1 of Pseudomonas aeruginosa [Proteobacteria]
Substrates: copper(1+)
Protein: PA3920 (Q9HX93) - Probable metal transporting P-type ATPase - Pseudomonas aeruginosa (strain ATCC 15692 / PAO1 / 1C / PRS 101 / LMG 12228) - 8 TMS

3.A.3.5.35  Functionally uncharacterized P-type ATPase. Three proteins from Corynebacteria of 841-976 aas are similar in sequence. Formerly members of the FUPA26 family (Chan et al. 2010).
Example: Uncharacterized ATPase of Corynebacterium diphtheriae (Q6NJJ6) [Actinobacteria]
Protein: Q6NJJ6 - Putative cation transport protein aka FUPA26a - Corynebacterium diphtheriae - 8 TMS - Membrane / Multi-pass membrane protein
PMIDs: 14602910
Pfam: PF00122

3.A.3.5.36  Functionally uncharacterized P-type ATPase, formerly of family 28 (FUPA28). Two proteins in γ-proteobacteria are similar in sequence; of 847-852 aas (Chan et al. 2010).
Example: P-type ATPase (formerly FUPA28a) of Legionella pneumophila (Q5ZYY0) [Proteobacteria]
Protein: Q5ZYY0 - Heavy metal transporting P-type ATPase, cation transporting aka FUPA28a - Legionella pneumophila subsp. pneumophila (strain Philadelphia 1 / ATCC 33152 / DSM 7513) - 7 TMS - Membrane / Multi-pass membrane protein
PMIDs: 15448271
Pfam: PF00122, PF00702

3.A.3.5.37  Copper exporting ATPase, ATP7 of 1254 aas and 10 - 12 TMSs. DmATP7 is the sole Drosophila melanogaster ortholog of the human MNK and WND copper transporters. A regulatory element drives expression in all neuronal tissues examined and demonstrates copper-inducible, Mtf-1-dependent expression in the larval midgut. Thus, an important functional role for copper transport in neuronal tissues is implied. Regulation of DmATP7 expression is not used to limit copper absorption under toxic copper conditions. The protein localizes to the basolateral membrane of DmATP7 expressing midgut cells, supporting a role in export of copper from midgut cells (Burke et al. 2008).
Example: ATP7 of Drosophila melanogaster (Fruit fly)
Substrates: copper cation
Protein: ATP7 (Q9VYT4) - ATP7, isoform B - Drosophila melanogaster (Fruit fly) - 11 TMS - Membrane

3.A.3.5.38  Cuprous ion (Cu+) exporter, CopB, of 785 aas and 8 TMSs in a 4 + 2 + 2 arrangement. The copper-transporting P1B-ATPases have been divided traditionally into two subfamilies, the P1B-1-ATPases or CopAs and the P1B-3-ATPases or CopBs. CopAs selectively export Cu+ whereas previous studies have suggested that CopBs are specific for Cu2+ export. Biochemical and spectroscopic characterization of Sphaerobacter thermophilus CopB (StCopB) showed that, while it does bind Cu2+, the binding site is not in the transmembrane domain (Purohit et al. 2018). StCopB exhibits metal-stimulated ATPase activity in response to Cu+, but not Cu2+, indicating that it is actually a Cu+ transporter. Cu+ is coordinated by four sulfur ligands derived from conserved cysteine and methionine residues. The histidine-rich N-terminal region is required for maximal activity, but is inhibitory in the presence of divalent metal ions. P1B-1- and P1B-3-ATPases may therefore all transport Cu+ (Purohit et al. 2018).
Example: CopB of Sphaerobacter thermophilus
Substrates: copper(1+)
Protein: D1CA99 - Copper-translocating P-type ATPase - Sphaerobacter thermophilus (strain DSM 20745 / S 6022) - 8 TMS - Cell membrane

3.A.3.5.39  Cu+, Zn2+, Cd2+ exporting ATPase of 815 aas and 8 TMSs, CueA. Has two N-terminal metal binding domains that are essential for resistance to these three metal ions (Liang et al. 2016).
Example: CueA of Bradyrhizobium liaoningense
Substrates: cadmium(2+), copper(1+), zinc ion
Protein: AMR68964.1 - heavy-metal transporting P-type ATPase - Bradyrhizobium liaoningense - 8 TMS

3.A.3.5.40  Copper-exporting P-type ATPase of 742 aas and 8 TMSs (Singh et al. 2015).
Example: CopA of Streptococcus mutans
Substrates: copper(2+)
Protein: Q8DVP6 - Copper-transporting ATPase P-type ATPase - Streptococcus mutans serotype c (strain ATCC 700610 / UA159) - 8 TMS - Cell membrane

3.A.3.5.41  Cuprous ion (Cu+) exporter, CtpA (does not export Co2+, Mn2+, Ni2+, Zn2+ or Cu2+). Km for Cu+ = 0.05 μM (León-Torres et al. 2015).
Example: Cu+ ATPase of Mycobacterium tuberculosis
Substrates: copper(1+)
Protein: ctpA (P9WPU1) - Copper-exporting P-type ATPase - Mycobacterium tuberculosis (strain ATCC 25618 / H37Rv) - 8 TMS - Cell membrane / Multi-pass membrane protein

3.A.3.5.42  Copper (Cu+) exporting ATPase of 1254 aas and 8 TMSs, CrpA. While the A. flavus protein has not been characterized at the date of this entry, the A. fumigatus ortholog has been (Werner et al. 2023). Cellular responses used by macrophages to counteract fungal infection is the accumulation of high phagolysosomal Cu levels to destroy ingested pathogens. A. fumigatus responds by activating high expression levels of crpA, which encodes a CrpA that actively transports excess Cu+ from the cytoplasm to the extracellular environment (Werner et al. 2023). Deletion of CrpA fungal-unique amino acids 1-211, containing two N-terminal Cu-binding sites, moderately increased Cu-sensitivity but did not affect expression or localization to the ER and cell surface. Replacement of CrpA fungal-unique amino acids 542-556, consisting of an intracellular loop between the second and third TMSs resulted in ER retention of the protein and strongly increased Cu-sensitivity (Werner et al. 2023).
Example: CrpA of Aspergillus flavus
Substrates: copper(1+)
Protein: QRD90192 - QRD90192.1 putative copper resistance-associated P-type ATPase - Aspergillus flavus - 9 TMS

3.A.3.5.43  Cu+ and or Cu2+ exporting ATPase, CuTP, with 2568 aas and 8 TMSs in a 2 + 2 + 2 + 2 TMS arrangement (Wunderlich 2022).
Example: CuTP of Plasmodium falciparum
Protein: CuTP (Q8I3A0) - Copper-transporting ATPase - Plasmodium falciparum (isolate 3D7) - 6 TMS

3.A.3.5.44  
Substrates: lead(2+)
Protein: CAE7551195.1

3.A.3.6.1  Zn2+-, Cd2+-, Pb2+-ATPase (efflux). The enzyme from S. aureus strain 17810R, of 726 aas, functions as a Cd2+:H+ antiporter, using both the pmf and ATP hydrolysis to drive Cd2+ expulsion (Tynecka et al. 2016).
Example: CadA of Staphylococcus aureus [Bacteria; plants; fungi; protozoa]
Substrates: cadmium(2+), lead(2+), zinc(2+), hydron
Protein: cadA (P20021) - Cadmium-transporting ATPase - Staphylococcus aureus - 9 TMS - Cell membrane / Multi-pass membrane protein
PMIDs: 2524829
Pfam: PF00122, PF00403, PF00702

3.A.3.6.2  Zn2+-, Cd2+-, Co2+-, Hg2+-, Ni2+-, Cu2+, Pb2+-ATPase (efflux), ZntA, of 732 aas and 8 TMSs (Hou and Mitra, 2003). The first four TMSs in ZntA and presumably other P1B-type ATPases play an important role in maintaining the correct dimer structure (Roberts et al. 2020).
Example: ZntA of E. coli [Bacteria]
Substrates: cadmium(2+), lead(2+), cobalt(2+), copper(2+), mercury(2+), nickel(2+), zinc(2+)
Protein: zntA (P37617) - Zinc/cadmium/lead-transporting P-type ATPase - Escherichia coli (strain K12) - 7 TMS - Cell inner membrane / Multi-pass membrane protein
Structures: 1MWY, 1MWZ, 4umv
PMIDs: 8041620, 9278503, 16738553, 9405611, 9364914, 10660539, 15919996, 12417201
Pfam: PF00122, PF00403, PF00702

3.A.3.6.3  Cd2+-, Zn2+, Co2+-ATPase (efflux) Bacteria CadA (HP0791) of Helicobacter pylori
Substrates: cadmium(2+), cobalt(2+), zinc(2+)
Protein: cadA (Q59465) - Cadmium, zinc and cobalt-transporting ATPase - Helicobacter pylori (strain ATCC 700392 / 26695) (Campylobacter pylori) - 7 TMS - Cell membrane / Multi-pass membrane protein
PMIDs: 8550601, 9252185, 10417643, 10577484
Pfam: PF00122, PF00403, PF00702

3.A.3.6.4  Pb2+-ATPase (efflux), PbrA. Mediates resistance to Pb2+, Cd2+ and Zn2+. Lead resistance is facilitated by the phosphatase, PbrB, possibly by allowing complexation of the Pb2+ by phosphate in the periplasm (Hynninen et al. 2009).
Example: PbrA of Ralstonia metallidurans [Bacteria]
Substrates: lead(2+)
Protein: Q58AJ6 - P-type ATPase involved in Pb(II) resistance PbrA - Ralstonia metallidurans (strain CH34 / ATCC 43123 / DSM 2839) - 8 TMS
PMIDs: 7766206, 11544228
Pfam: PF00122, PF00403, PF00702

3.A.3.6.5  Mono- and divalent heavy metal (Cu+, Ag+, Zn2+, Cd2+) ATPase, Bxa1. bxa1 gene expression is induced by all four heavy metal ions (Tong et al., 2002). The His-rich domain is essential for both monovalent (Ag+ and Cu+) and divalent ( Cd2+ and Zn2+) metal tolerance (Nakakihara et al. 2009).
Example: Bxa1 ATPase of Oscillatoria brevis [Bacteria]
Substrates: cadmium(2+), zinc(2+), copper(1+), silver(1+)
Protein: Q8L158 - Bxa1 - Oscillatoria brevis - 7 TMS - Secreted
PMIDs: 12193618
Pfam: PF00122, PF00702

3.A.3.6.6  Chloroplast envelope Cu+-ATPase, HMA1 (Seigneurin-Berny et al., 2006). Transports many heavy metals (Zn2+, Cu2+, Cd2+, Co2+), increasing heavy metal tolerance. Also transports Ca2+ (Km=370nM) in a thapsigargin-sensitive fashion (Moreno et al, 2008). PlantsHMA1 of Arabidopsis thaliana (Q9M3H5)
Substrates: cadmium(2+), calcium(2+), cobalt(2+), copper(2+), zinc(2+)
Protein: HMA1 (Q9M3H5) - Probable cadmium/zinc-transporting ATPase HMA1, chloroplastic - Arabidopsis thaliana (Mouse-ear cress) - 7 TMS - Plastid / Multi-pass membrane protein
PMIDs: 10617198, 12766230
Pfam: PF00122, PF00702

3.A.3.6.7  The Zn2+ (and Cd2+)-ATPase, HMA2. HMA2 maintains metal homeostasis and has a long C-terminal sequence rich in Cys and His residues that binds Zn2+, Kd≈16 nM and regulates activity (Eren et al., 2006). HMA2.1 from switchgrass (Panicum virgatum L.) enhances cadmium tolerance in Arabidopsis thaliana (Zang et al. 2023).
Example: HMA2 of Arabidopsis thaliana (Q9SZW4) [Plants]
Substrates: cadmium(2+), zinc(2+)
Protein: HMA2 (Q9SZW4) - Cadmium/zinc-transporting ATPase HMA2 - Arabidopsis thaliana (Mouse-ear cress) - 9 TMS - Membrane / Multi-pass membrane protein
PMIDs: 10617198
Pfam: PF00122, PF00702

3.A.3.6.8  The Cd2+ resistance ATPase, CadA (Wu et al., 2006)
Example: CadA of Listeria monocytogenes (Q60048) [Bacteria]
Substrates: cadmium(2+)
Protein: cadA (Q60048) - Probable cadmium-transporting ATPase - Listeria monocytogenes - 9 TMS - Cell membrane / Multi-pass membrane protein
Structures: 2AJ0, 2AJ1
PMIDs: 8188605, 8188606
Pfam: PF00122, PF00403, PF00702

3.A.3.6.9  The Zn2+ uptake ATPase, ZosA (YkvW) (Gaballa and Helmann, 2002)BacteriaZosA of Bacillus subtilis (O31688)
Substrates: zinc(2+)
Protein: zosA (O31688) - Zinc-transporting ATPase - Bacillus subtilis (strain 168) - 6 TMS - Cell membrane / Multi-pass membrane protein
PMIDs: 9384377, 12180919
Pfam: PF00122, PF00702

3.A.3.6.10  The Cd2+, Zn2+, Co2+ resistance ATPase, CadA (YvgW)BacteriaCadA of Bacillus subtilis (O32219)
Substrates: cadmium(2+), cobalt(2+), zinc(2+)
Protein: cadA (O32219) - Cadmium, zinc and cobalt-transporting ATPase - Bacillus subtilis (strain 168) - 9 TMS - Cell membrane / Multi-pass membrane protein
PMIDs: 9384377, 11267663, 11934502, 12779235, 16901659
Pfam: PF00122, PF00403, PF00702

3.A.3.6.11  The Zn2+ efflux P-type ATPase, CadA1 (Leedjarv et al., 2007)ProteobacteriaCadA1 of Pseudomonas putida (Q88RT8)
Substrates: zinc(2+)
Protein: Q88RT8 - CadA-1 aka Cadmium translocating P-type ATPase - Pseudomonas putida (strain KT2440) - 7 TMS - Mitochondrion membrane / Multi-pass membrane protein
PMIDs: 12534463
Pfam: PF00122, PF00702

3.A.3.6.12  The Cd2+/Pb2+ resistance P-type ATPase, CadA2; induced by Zn2+, Cd2+, Pb2+, Ni2+, Co2+ and Hg2+ (Leedjarv et al., 2007)ProteobacteriaCadA2 of Pseudomonas putida (Q88CP1)
Substrates: cadmium(2+), lead(2+), cobalt(2+), mercury(2+), nickel(2+), zinc(2+), hydron
Protein: Q88CP1 - CadA-2 aka Cadmium translocating P-type ATPase - Pseudomonas putida (strain KT2440) - 6 TMS - Mitochondrion membrane / Multi-pass membrane protein
PMIDs: 12534463
Pfam: PF00122, PF00702

3.A.3.6.13  The heavy metal efflux pump, AztA (exports Zn2+, Cd2+, Pb2+; has two adjacent heavy metal binding domains (Liu et al., 2007)
Example: AztA of Anabaena (Nostoc) sp. PCC7120 (Q8ZS90) [Bacteria]
Substrates: cadmium(2+), lead(2+), zinc(2+)
Protein: Q8ZS90 - AztA - Anabaena sp. (strain PCC 7120) - 7 TMS - Secreted
PMIDs: 11759840
Pfam: PF00122, PF00403, PF00702

3.A.3.6.14  The heavy metal (Zn2+, Cd2+) P-type ATPase, Smc04128 (Rossbach et al., 2008)BacteriaSmc04128 of Sinorhizobium meliloti (Q92T56)
Substrates: cadmium(2+), zinc(2+)
Protein: Q92T56 - Smc04128 - Rhizobium meliloti (Sinorhizobium meliloti) - 8 TMS - Cell membrane / Multi-pass membrane protein
PMIDs: 11481430
Pfam: PF00122, PF00403, PF00702

3.A.3.6.15  The heavy metal transporter A (HmtA) mediates uptake of copper and zinc but not of silver, mercury, or cadmium (Lewinson et al., 2009).
Example: HmtA of Pseudomonas aeruginosa (Q9I147) [Proteobacteria]
Substrates: copper(2+), zinc(2+)
Protein: PA2435 (Q9I147) - Cation-transporting P-type ATPase aka FUPA34a - Pseudomonas aeruginosa - 6 TMS - Secreted
PMIDs: 10984043
Pfam: PF00122, PF00702

3.A.3.6.16  The putative heavy metal ATPase, Mac1
Example: Mac1 of Methanosarcina acetivorans (Q8TJZ4) [Euryarchaeota]
Substrates: metal cation
Protein: Q8TJZ4 - Cadmium efflux ATPase - Methanosarcina acetivorans - 6 TMS - Membrane / Multi-pass membrane protein
PMIDs: 11932238
Pfam: PF00122, PF00702

3.A.3.6.17  Cd2+-selective export ATPase, HMA3 (expressed in root cell tonoplasts wherein Cd2+ is sequestered (Ueno et al., 2010)). HMA3 may play a role in Cd2+ accumulation in rice (Cao et al. 2019).
Example: HMA3 of Oryza sativa (Q8H384) [Plants]
Substrates: cadmium(2+)
Protein: HMA3 (Q8H384) - Cadmium/zinc-transporting ATPase HMA3 - Oryza sativa subsp. japonica (Rice) - 8 TMS
PMIDs: 20823253, 16381971
Pfam: PF00122, PF00403, PF00702

3.A.3.6.18  Cd2+/Zn2+ exporting ATPase, HMA4. (very similar to HMA3; TC# 3.A.3.6.7). Important for Zn2+ nutrition. Has a C-terminal domain containing 13 cysteine pairs and a terminal stretch of 11 histidines with a high affinity for Zn2+ and Cd2+ and a capacity to bind 10 Zn2+ ions per C-terminus (Baekgaard et al., 2010). The pathway of translocatioin through the protein has been investigated, and the demonstration that mutations affect Zn2+ and Cd2+ transport differentially has been reported (Lekeux et al. 2018).
Example: HMA4 of Arabidopsis thaliana (O64474) [Plants]
Substrates: cadmium(2+), zinc(2+)
Protein: HMA4 (O64474) - Putative cadmium/zinc-transporting ATPase HMA4 - Arabidopsis thaliana (Mouse-ear cress) - 8 TMS - Membrane / Multi-pass membrane protein
Structures: 2KKH
PMIDs: 12848823, 10617197, 14593172
Pfam: PF00122, PF00702

3.A.3.6.19  Ca2+/Zn2+ ATPase, OsHMA2 (Satoh-Nagasawa et al., 2012).
Example: HMA2 of Oryza sativa (E7EC32) [Plants]
Substrates: calcium(2+), zinc(2+)
Protein: HMA2 (E7EC32) - Cadmium/zinc-transporting ATPase HMA2 - Oryza sativa subsp. japonica (Rice) - 7 TMS
PMIDs: 21388416
Pfam: PF00122, PF00702

3.A.3.6.20  Cadmium/zinc-transporting (heavy metal-resistance) ATPase 3, HMA3, of 760 aas and probably 8 TMSs in a 2 (~residue 20) + 2 (~ residue 120) +2 (~ residue 320) + 2 (~ residue 670). Variations in the tonoplast cadmium transporter heavy metal ATPase 3 (HMA3) homolog gene/protein in wild and domesticateds strains of Aegilops tauschii, the precursor of wheat, have been characterized (Li et al. 2023).
Example: HMA3 of Arabidopsis thaliana [Plants]
Substrates: cadmium(2+), zinc(2+)
Protein: HMA3 (P0CW78) - Cadmium/zinc-transporting ATPase HMA3 - Arabidopsis thaliana (Mouse-ear cress) - 7 TMS - Vacuole membrane / Multi-pass membrane protein
PMIDs: 15013746, 15100400
Pfam: PF00122, PF00702

3.A.3.6.21  Cobalt ion exporting ATPase, slr0797 (Rutherford et al. 1999).
Example: Co-ATPase of Synechocystis PCC6803 [Cyanobacteria]
Substrates: cobalt(2+)
Protein: Q59997 - Cation-transporting ATPase; E1-E2 ATPase - Synechocystis sp. (strain PCC 6803 / Kazusa) - 10 TMS

3.A.3.6.22  Co2+-specific P1B-ATPase, CoaT (Zielazinski et al., 2012).
Example: CoaT of Sulfitobacter sp. NAS-14.1 (A3T2G5) [Bacteria]
Substrates: cobalt(2+)
Protein: A3T2G5 - Cadmium translocating P-type ATPase - Sulfitobacter sp. NAS-14.1 - 7 TMS

3.A.3.6.23  Heavy metal (Pb2+, Cd2+, Zn2+) export ATPase of 970 aas, PbtA (Hložková et al. 2013; Suman et al. 2014)
Example: PbtA of Achromobacter xylosoxidans [Proteobacteria]
Substrates: cadmium(2+), lead(2+), zinc(2+)
Protein: E3HXW5 - Cadmium-translocating P-type ATPase 2 - Achromobacter xylosoxidans (strain A8) - 8 TMS

3.A.3.6.24  Fur-regulated virulence factor A of 626 aas, FrvA; suggested by the authors to be a heme exporter, but maybe more likely to be an iron exporter (McLaughlin et al. 2012).
Example: FrvA of Listeria monocytogenes [Firmicutes]
Protein: lmo0641 (Q8Y992) - Lmo0641 protein - Listeria monocytogenes serovar 1/2a (strain ATCC BAA-679 / EGD-e) - 5 TMS

3.A.3.6.25  Cd2+/Zn2+/Co2+ export ATPase, ZntA, of 904 aas and 8 TMSs. Expression of the zntA gene is inducible by all three metal ions, with Cd2+ being the most potent, mediated by the MerR-like regulator, ZntR (Chaoprasid et al. 2015). zntA and zntR mutants were highly sensitive to CdCl2 and ZnCl2, and less sensitive to CoCl2. Inactivation of zntA increased the accumulation of intracellular cadmium and zinc and conferred hyper-resistance to H2O2. Thus, ZntA and its regulator, ZntR, are important for controlling zinc homeostasis and cadmium and cobalt detoxification. The loss of either the zntA or zntR gene did not affect the virulence of A. tumefaciens in Nicotiana benthamiana (Chaoprasid et al. 2015).
Example: ZntA of Agrobacterium tumefaciens
Substrates: cadmium(2+), cobalt(2+), zinc(2+)
Protein: F7U6A3 - P type cation (Metal) transporter, ATPase component - Agrobacterium tumefaciens F2 - 8 TMS - Cell membrane

3.A.3.6.26  Cadmium/zinc resistance efflux pump, CadA of 910 aas and 8 TMSs (Maynaud et al. 2014).
Example: CadA of Mesorhizobium metallidurans
Substrates: cadmium(2+), zinc(2+)
Protein: M5EWU5 - Heavy metal translocating P-type ATPase - Mesorhizobium metallidurans STM 2683 - 8 TMS - Cell membrane

3.A.3.6.27  Transition metal efflux ATPase of 829 aas and 6 TMSs, CzcP. Exports Zn2+, Cd2+ and Co2+ efficiently (Scherer and Nies 2009). The side chains of Met254, Cys476, and His807 contribute to Cd2+, Co2+, and Zn2+ binding and transport (Smith et al. 2017).
Example: CzcP of Cupriavidus metallidurans (Ralstonia metallidurans)
Substrates: cadmium(2+), cobalt(2+), zinc(2+)
Protein: Q1LAJ7 - CzcP cation efflux P1-ATPase - Cupriavidus metallidurans (strain ATCC 43123 / DSM 2839 / NBRC 102507 / CH34) - 6 TMS - Cell membrane
Structures: 4U9R

3.A.3.6.28  Cd2+, Hg2+-exporting ATPase, HMA domain-containing protein, of 832 aas and 6 TMSs in a 2 + 2 + 2 TMS arrangement. Most of the ABCB and ABCG subfamily members are actively involved in heavy metal responses; this one is 72% identical to TC# 3.A.3.6.6 from A. thaliana (Naaz et al. 2023).
Example: HMA domain-containing protein of Glycine max (Glycine hispida
Substrates: cadmium(2+), mercury(2+)
Protein: KRH57989.2 - hypothetical protein GLYMA_05G098800v4 - Glycine max - 6 TMS

3.A.3.7.1  K+-ATPase (uptake), KdpFABC. (KdpA is homologous to other K+ transporters such as KcsA (1.A.1.1.1), KtrB (2.A.38.4.2 and 2.A.38.4.3), and HKT (2.A.38.3.1 and 2.A.38.3.2); KdpB is homologous to P-ATPase α-subunits; KdpC and KdpF may facilitate complex assembly and stabilize the complex (Bramkamp et al., 2007; Haupt et al., 2005; Greie and Altendorf, 2007; Irzik et al., 2011). The KdpFABC acts as a functional and structural dimer with the two KdpB subunits in direct contact, but the enzyme can dissociate to the monomer (Heitkamp et al., 2008). KdpF is part of and stabilizes the KdpABC complex (Gassel et al., 1999). Transcription of the kdp operon is activated by the KdpDE sensor kinase/response regulator pair, and unphosphorylated IIANtr of the PTS (TC# 4.A) binds KdpD to stimulate its activity, thereby enhancing kdp operon expression (Lüttmann et al. 2009, Lüttmann et al. 2015). Transcriptional regulation of the Pseudomonas putida kdpFABC operon by the KdpDE sensor kinase/response regulator by direct interaction of IIANtr of the PTS with KdpD has also been studied (Wolf et al. 2015). The 2.9 Å X-ray structure of the complete Escherichia coli KdpFABC complex with a potassium ion within the selectivity filter of KdpA and a water molecule at a canonical cation site in the transmembrane domain of KdpB has been solved (Huang et al. 2017). The structure reveals two structural elements that appear to mediate the coupling between these two subunits: a protein-embedded tunnel runs between these potassium and water sites, and a helix controlling the cytoplasmic gate of KdpA is linked to the phosphorylation domain of KdpB. A mechanism that repurposes protein channel architecture for active transport across biomembranes was proposed (Huang et al. 2017). The cytoplasmic C-terminal domain of KdpD functions as a K+ sensor (Rothenbücher et al. 2006). Serine phosphorylated KdpB is trapped in a conformation where the ion-binding site is hydrated via an intracellular pathway between TMSs M1 and M2 which opens in response to the rearrangement of cytoplasmic domains, resulting from phosphorylation (Dubey et al. 2021). This causes pump inhibition in the presence of high K+ resulting in ATP conservation.
Example: KdpABCF of E. coli KdpA (P03959) KdpB (P03960) KdpC (P03961) KdpF (P36937) [Bacteria; proteobacteria]
Substrates: potassium(1+)
Proteins: kdpA (P03959) - Potassium-transporting ATPase potassium-binding subunit - Escherichia coli (strain K12) - 12 TMS - Cell inner membrane / Multi-pass membrane protein; kdpB (P03960) - Potassium-transporting ATPase ATP-binding subunit - Escherichia coli (strain K12) - 7 TMS - Cell inner membrane / Multi-pass membrane protein; kdpC (P03961) - Potassium-transporting ATPase KdpC subunit - Escherichia coli (strain K12) - 1 TMS - Cell inner membrane / Single-pass membrane protein; kdpF (P36937) - Potassium-transporting ATPase KdpF subunit - Escherichia coli (strain K12) - 1 TMS - Cell inner membrane / Peripheral membrane protein
Structures: 1SVJ, 1U7Q, 2A00, 2A29, 5MRW, 6HRA, 6HRB
PMIDs: 6146979, 8905232, 9278503, 16738553, 15919996, 1532388, 1288322
Pfam: PF03814, PF00122, PF00702, PF02669, PF09604

3.A.3.7.2  High affinity potassium uptake ATPase, KdpABC. Regulated by direct interaction of the IIANtr protein with the sensor kinase/response regulator, KdpDE (Prell et al. 2012).
Example: KdpABC of Rhizobium leguminosarum [Proteobacteria]
Substrates: potassium atom
Proteins: kdpA (Q1M605) - Potassium-transporting ATPase A chain - Rhizobium leguminosarum bv. viciae (strain 3841) - 12 TMS - Cell inner membrane / Multi-pass membrane protein; kdpB (Q1M606) - Potassium-transporting ATPase B chain - Rhizobium leguminosarum bv. viciae (strain 3841) - 7 TMS - Cell inner membrane / Multi-pass membrane protein; kdpC (Q1M607) - Potassium-transporting ATPase C chain - Rhizobium leguminosarum bv. viciae (strain 3841) - 1 TMS - Cell inner membrane / Single-pass membrane protein

3.A.3.7.3  Potassium transporter, KdpABC, with 3 subunits: KdpA, B2HPR5, 552 aas and 10 TMSs in a 2 + 2 + 2 + 2 + 2 arrangement; KdpB ATPase, B2HRP6, 693 aas and 7 TMSs in a 2 + 2 + 3 TMS arrangement, and KdpC, D2HRP7, 296 aas with one N-terminal TMS and possibly one C-terminal TMS. A kdpA null mutantion reduced the fraction of persisters after exposure to rifampicin (Liu et al. 2020). kdpA encodes a transmembrane protein that is part of the Kdp-ATPase, an ATP-dependent high-affinity potassium (K+) transport system. kdpA expression is induced under low K+ conditions and is required for pH homeostasis and growth in media with low concentrations of K+. Inactivation of the Kdp system caused hyperpolarization of the membrane potential, increased the proton motive force (PMF) and elevated levels of intracellular ATP. The KdpA mutant phenotype could be complemented with a functional kdpA gene or supplementation with high K+ concentrations. Thus, the Kdp system is required for ATP homeostasis and persister formation. ATP-mediated regulation of persister formation may be a general mechanism in bacteria, and suggest that K+ transporters may play a role in the regulation of ATP levels and persistence (Liu et al. 2020).
Example: KdpABC of Mycobacterium marinum
Substrates: potassium(1+)
Proteins: B2HPR5 - Potassium-transporting ATPase potassium-binding subunit - Mycobacterium marinum (strain ATCC BAA-535 / M) - 10 TMS; B2HPR6 - Potassium-transporting ATPase ATP-binding subunit - Mycobacterium marinum (strain ATCC BAA-535 / M) - 7 TMS - Cell inner membrane / Multi-pass membrane protein; B2HPR7 - Potassium-transporting ATPase KdpC subunit - Mycobacterium marinum (strain ATCC BAA-535 / M) - 1 TMS - Cell inner membrane / Single-pass membrane protein

3.A.3.8.1  Golgi Aminophospholipid (phosphatidyl serine and phosphatidyl ethanolamine) translocase (flipping from the exofacial to the cytosolic leaflet of membranes to generate phospholipid asymmetry), required for vesicle-mediated protein transport from the Golgi and endosomes. The system has been reconstituted after purification in proteoliposomes. It flips phosphatidyl serine but not phosphatidylcholine or sphinogomyelin (Zhou and Graham, 2009). A unified mechanism of flipping for ABC and P-type ATPases has been proposed (López-Marqués et al. 2014). Several high-resolution structures of human or yeast P4-ATPases have recently been resolved. Sai and Lee 2024 have compiled available data reflecting the reaction cycle-associated changes in conformation of P4-ATPases.
Example: ATPase II of Bos taurus [Animals]
Substrates: aminophospholipid
Protein: ATP8A1 (Q29449) - Probable phospholipid-transporting ATPase IA - Bos taurus (Bovine) - 7 TMS - Cytoplasmic vesicle / Multi-pass membrane protein
PMIDs: 8633245
Pfam: PF00122, PF00702

3.A.3.8.2  Golgi aminophospholipid translocase (flipping from the exofacial to the cytosolic leaflet of membranes), required for vesicle-mediated protein transport from the Golgi and endosomal lumen to the cytoplasm, Gea2p (Pomorski et al., 2003). The system has been reconstituted after purification in proteoliposomes. It flips phosphatidyl serine and phosphatidyl ethanolamine, but not phosphatidylcholine or sphingomyelin (Zhou and Graham, 2009). Drs2p (ACT3; ATP8A2) is required for phospholipid translocation across the Golgi membrane. It interacts with CDC50 (TC# 8.A.27) (Bryde et al., 2010). Activated by ArfGEF when bound to the C-terminus (Natarajan et al. 2009). The beta-subunit, CDC50A, allows the stable expression, assembly, subcellular localization, and lipid transport activity of the P4-ATPase ATP8A2 (Coleman and Molday, 2011). Timcenko et al. 2019 described the cryo-EM structure of Drs2p-Cdc50p, It is autoinhibited by the C-terminal tail of Drs2p and activated by the lipid phosphatidylinositol-4-phosphate (PI4P). Three structures were solved that represent the complex in an autoinhibited, an intermediate and a fully activated state. The analysis revealed sites of autoinhibition and PI4P-dependent activation. A putative lipid translocation pathway involves a conserved PISL motif in TMS 4 and polar residues of TMSs 2 and 5, in particular Lys1018, in the centre of the lipid bilayer (Timcenko et al. 2019). The enzymatic cycle of P-type ATPases is divided into autophosphorylation and dephosphorylation half-reactions. Unlike most other P-type ATPases, P4-ATPases transport their substrate during dephosphorylation only, i.e. the phosphorylation half-reaction is not associated with transport. To study the structural basis of the distinct mechanisms of P4-ATPases, Timcenko et al. 2021 determined cryo-EM structures of Drs2p-Cdc50p covering multiple intermediates of the cycle. They identified several structural motifs specific to Drs2p and P4-ATPases in general that decrease movements and flexibility of domains as compared to other P-type ATPases. These motifs include the linkers that connect the transmembrane region to the actuator (A) domain, which is responsible for dephosphorylation. Mutation of Tyr380, which interacts with conserved Asp340 of the distinct DGET dephosphorylation loop of P4-ATPases, highlights a functional role of these P4-ATPase specific motifs in the A-domain. Finally, the transmembrane (TM) domain, responsible for transport, also undergoes less extensive conformational changes, which is ensured both by a longer segment connecting TM helix 4 with the phosphorylation site, and possible stabilization by the auxiliary subunit Cdc50p. Collectively these adaptions in P4-ATPases are responsible for phosphorylation becoming transport-independent (Timcenko et al. 2021). The Arf activator, Gea2p (Uniprot P39993, 1459 aas), and Drs2p interact in the Golgi (Chantalat et al. 2004).
Example: DRS2 of Saccharomyces cerevisiae [Fungi]
Substrates: aminophospholipid
Protein: DRS2 (P39524) - Phospholipid-transporting ATPase DRS2 - Saccharomyces cerevisiae (strain ATCC 204508 / S288c) (Baker's yeast) - 8 TMS - Golgi apparatus / Multi-pass membrane protein
Structures: 6PSX, 6PSY, 6ROH, 6ROI, 6ROJ
PMIDs: 8247005, 7731988, 12372257, 14562106, 15090616, 15665377, 16847258, 18407956
Pfam: PF00122, PF00702

3.A.3.8.3  Miltefosine/glycerophospholipid uptake translocase and phospholipid uptake flippase, MIL (Pérez-Victoria et al., 2003)
Example: MIL of Leishmania donovani (Q6VXY9) [Protozoa]
Substrates: miltefosine, phospholipid, glycerophospholipid
Protein: Q6VXY9 - Putative miltefosine transporter aka MIL - Leishmania donovani - 9 TMS - Membrane / Multi-pass membrane protein
PMIDs: 14514670
Pfam: PF00122, PF00702